Olfr1512 (MGI:MGI:3031346)
Organism: Mus musculus
Type: Gene Ontology causal activity model

Annotated activities:
- Or10g3 acts causally upstream of or within sensory perception of smell [PMID 14611657]
- Or10g3 acts causally upstream of or within G protein-coupled receptor signaling pathway [PMID 14611657]
- Or10g3 has olfactory receptor activity [PMID 14611657]
Other statements:
- Or10g3 (located in membrane) [PMID 14611657]